A KEGG ortholog group

Pathways
Virion - Bacteriophages T4 and T7 (map03259)

Functional classification
KEGG Orthology (KO) > Brite Hierarchies > Viral protein families > Viral proteins
Enzymes > 2. Transferases > 2.4  Glycosyltransferases > 2.4.2  Pentosyltransferases > 2.4.2.31  NAD+---protein-arginine ADP-ribosyltransferase
Viral proteins > dsDNA viruses (phages) > Escherichia phage

Name of this ortholog: Straboviridae NAD(+)--arginine ADP-ribosyltransferase
KEGG ortholog K26033
Symbol: alt
EC: 2.4.2.31

Cross-references
GO: 0106274

References
Koch T and Ruger W. The ADP-ribosyltransferases (gpAlt) of bacteriophages T2, T4, and T6: sequencing of the genes and comparison of their products. Virology 203:294-8 (1994) PMID:8053153
Rohrer H et al. ADP-ribosylation of DNA-dependent RNA polymerase of Escherichia coli by an NAD+: protein ADP-ribosyltransferase from bacteriophage T4. Eur J Biochem 60:227-38 (1975) PMID:173540
